Pathway figure: Nuclear factor erythroid 2 related factor 2 (NRF2) pathway
Paper: Role of Lnc-RNAs in the Pathogenesis and Development of Diabetic Retinopathy. Sofia Perisset, et al. Int J Mol Sci. 2023 Sep;24(18):13947. PMC10531058, F5
Automatic matches of the figure's words to Homo sapiens gene names (unchecked): MALAT1, KEAP1, SOX2, MEG3

Caption: The nuclear factor erythroid 2 related factor 2 (NRF2) pathway. Role of Lnc-RNAs MALAT-1, MEG3 and OGRU.
